peripherin
KEGG ortholog K07607
Symbol: PRPH

[Pathways]
Amyotrophic lateral sclerosis (map05014)
Pathways of neurodegeneration - multiple diseases (map05022)

[Diseases]
Amyotrophic lateral sclerosis (ALS) (H00058)

[Functional classification]
KEGG Orthology (KO) > Brite Hierarchies > Protein families: signaling and cellular processes > Cytoskeleton proteins
Cytoskeleton proteins > Eukaryotic cytoskeleton proteins > Intermediate filaments > Intermediate filaments > Type III

[Genes in model organisms]
Homo sapiens (human): PRPH
Mus musculus (house mouse): Prph, Prph2
Rattus norvegicus (rat): Prph
Danio rerio (zebrafish): prph

[Cross-references]
GO: 0045098

[References]
Barclay M et al. Neuronal expression of peripherin, a type III intermediate filament protein, in the mouse hindbrain. Histochem Cell Biol 128:541-50 (2007) doi:10.1007/s00418-007-0340-4
Lariviere RC and Julien JP. Functions of intermediate filaments in neuronal development and disease. J Neurobiol 58:131-48 (2004) doi:10.1002/neu.10270
